One subsystem of Staphylococcus aureus N315 (BioModels MODEL2007150001), a genome-scale metabolic model of Staphylococcus aureus: 15 reactions and 10 genes.
The model assigns no subsystems; reactions are grouped by the KEGG pathway of their KEGG reaction, so a group may be only a fragment of its pathway.

1. L-Homoserine:NAD+ oxidoreductase, EC 1.1.1.3
   L-Homoserine + NAD+ <=> L-Aspartate 4-semialdehyde + NADH + H+  (cytosol)
   Genes: SA1164
   KEGG R01773

2. L-Homoserine:NADP+ oxidoreductase, EC 1.1.1.3
   L-Homoserine + NADP+ <=> L-Aspartate 4-semialdehyde + NADPH + H+  (cytosol)
   Genes: SA1164
   KEGG R01775

3. L-Aspartate-4-semialdehyde:NADP+ oxidoreductase (phosphorylating), EC 1.2.1.11
   L-Aspartate 4-semialdehyde + Orthophosphate + NADP+ <=> 4-Phospho-L-aspartate + NADPH + H+  (cytosol)
   Genes: SA1226
   KEGG R02291

4. ATP:L-aspartate 4-phosphotransferase, EC 2.7.2.4
   ATP + L-Aspartate <=> ADP + 4-Phospho-L-aspartate  (cytosol)
   Genes: SA1163 or SA1225
   KEGG R00480

5. 2,3,4,5-Tetrahydrodipicolinate:NAD+ oxidoreductase, EC 1.17.1.8
   2,3,4,5-Tetrahydrodipicolinate + NAD+ <=> L-2,3-Dihydrodipicolinate + NADH + H+  (cytosol)
   Genes: SA1228
   KEGG R04198

6. 2,3,4,5-Tetrahydrodipicolinate:NADP+ oxidoreductase, EC 1.17.1.8
   2,3,4,5-Tetrahydrodipicolinate + NADP+ <=> L-2,3-Dihydrodipicolinate + NADPH + H+  (cytosol)
   Genes: SA1228
   KEGG R04199

7. Acetyl-CoA:L-2,3,4,5-tetrahydrodipicolinate N2-acetyltransferase, EC 2.3.1.89, 2.3.1.-
   2,3,4,5-Tetrahydrodipicolinate + Acetyl-CoA + H2O <=> N-Acetyl-L-2-amino-6-oxopimelate + CoA  (cytosol)
   Genes: SA1229
   KEGG R04364

8. Acetyl-L,L-diaminopimelate aminotransferase, EC 2.6.1.-
   N6-Acetyl-LL-2,6-diaminoheptanedioate + 2-Oxoglutarate <=> N-Acetyl-L-2-amino-6-oxopimelate + L-Glutamate  (cytosol)
   KEGG R04467

9. N-Succinyl-L-2,6-diaminoheptanedioate:2-ocoglytarate, EC 2.6.1.17
   N-Succinyl-LL-2,6-diaminoheptanedioate + 2-Oxoglutarate <=> N-Succinyl-2-L-amino-6-oxoheptanedioate + L-Glutamate  (cytosol)
   KEGG R04475

10. N6-Acetyl-LL-2,6-diaminoheptanedioate amidohydrolase, EC 3.5.1.47
   N6-Acetyl-LL-2,6-diaminoheptanedioate + H2O <=> Acetate + LL-2,6-Diaminoheptanedioate  (cytosol)
   KEGG R02733

11. LL-2,6-Diaminoheptanedioate 2-epimerase, EC 5.1.1.7
   LL-2,6-Diaminoheptanedioate <=> meso-2,6-Diaminoheptanedioate  (cytosol)
   KEGG R02735

12. meso-2,6-Diaminoheptanedioate carboxy-lyase, EC 4.1.1.20
   meso-2,6-Diaminoheptanedioate <=> L-Lysine + CO2  (cytosol)
   Genes: SA1232
   KEGG R00451

13. UDP-N-acetylmuramoyl-L-alanyl-D-glutamate:meso-2,6-, EC 6.3.2.13
   ATP + UDP-N-acetylmuramoyl-L-alanyl-D-glutamate + meso-2,6-Diaminoheptanedioate <=> ADP + Orthophosphate + UDP-N-acetylmuramoyl-L-alanyl-gamma-D-glutamyl-meso-2,6-diaminopimelate  (cytosol)
   KEGG R02788

14. UDP-N-acetylmuramoyl-L-alanyl-D-glutamyl-meso-2,6-, EC 6.3.2.10
   ATP + UDP-N-acetylmuramoyl-L-alanyl-gamma-D-glutamyl-meso-2,6-diaminopimelate + D-Alanyl-D-alanine <=> ADP + Orthophosphate + UDP-N-acetylmuramoyl-L-alanyl-D-glutamyl-6-carboxy-L-lysyl-D-alanyl-D-alanine  (cytosol)
   Genes: SA1886
   KEGG R04617

15. N-Succinyl-LL-2,6-diaminoheptanedioate amidohydrolase, EC 3.5.1.18
   N-Succinyl-LL-2,6-diaminoheptanedioate + H2O <=> Succinate + LL-2,6-Diaminoheptanedioate  (cytosol)
   Genes: SA1572 or SA1814
   KEGG R02734

Subsystem: Lysine biosynthesis